Regulon: SinR regulon
Species: Bacillus halodurans C-125
Database: RegPrecise 3
Biological process: Biofilm formation
Effector: SinI, antirepressor protein
Regulator family: XRE
Regulator locus tag: BH2125
Regulog: SinR - Bacillales
Regulator type: Transcription factor
Regulation mode: repressor
Size: 2 genes in 1 operons
Method: comparative genomics reconstruction; positions are relative to the first gene's start codon

Regulated operons:
Operon yqxM-sipW
  Site: GTTCTTTATAAAAAAC at -131 (score 5.7)
  yqxM (BH2131): Lipoprotein for biofilm formation
  sipW (BH2130): Signal peptidase SipW (EC 3.4.21.89), required for TasA secretion
